Organism: Mycobacterium bovis (strain BCG / Tokyo 172 / ATCC 35737 / TMC 1019)

Sub-pathway: CO(2) and NH(3) from urea (urease route)
Step 1 of 1: Urease subunit gamma, gene ureA (JTY_1868), UniProt C1APC5, EC 3.5.1.5
  urea + 2 H2O + H(+) = hydrogencarbonate + 2 NH4(+) [RHEA:20557]
  Location: Cytoplasm
  Evidence for the pathway: by sequence model
Step 1 of 1: Urease subunit beta, gene ureB (JTY_1869), UniProt C1APC6, EC 3.5.1.5
  urea + 2 H2O + H(+) = hydrogencarbonate + 2 NH4(+) [RHEA:20557]
  Location: Cytoplasm
  Evidence for the pathway: by sequence model
Step 1 of 1: Urease subunit alpha, gene ureC (JTY_1870), UniProt C1APC7, EC 3.5.1.5
  urea + 2 H2O + H(+) = hydrogencarbonate + 2 NH4(+) [RHEA:20557]
  Cofactors: Ni cation
  Location: Cytoplasm
  Evidence for the pathway: by sequence model

Pathway: urea degradation (nitrogen metabolism) in Mycobacterium bovis (strain BCG / Tokyo 172 / ATCC 35737 / TMC 1019).
